Steroid (cpd11661) in ModelSEED biochemistry

formula C19H32O, charge 0, mass 276.0

KEGG C00377

Consumed in:
- O2 + AH2 + Steroid <=> H2O + A + 21-Hydroxysteroid (rxn06102, EC 1.14.99.10)
- O2 + AH2 + Steroid <=> H2O + A + 17alpha-Hydroxysteroid (rxn06103, EC 1.14.99.9)
- O2 + Steroid + Reduced adrenodoxin <=> H2O + Oxidized adrenodoxin + 11beta-Hydroxysteroid (rxn06230, EC 1.14.15.4)